Ovarian aging mechanism
Integrated analysis of transcriptome and metabolomic uncover molecular mechanisms of ovarian aging in laying hens. Huiting He, et al. Poult Sci. 2026 Jun;105(6). PMC13068545, F10

Schematic diagram of ovarian aging mechanism. In the present study, we demonstrate that FABP4 affects lipid metabolism through the PPARγ - FABP4/CD36 pathway, while also promoting inflammation via the PPARγ - NF-κB - IL-6/TNFα cascade. These processes collectively lead to mitochondrial dysfunction, follicular atresia, fibrosis, and hormonal dysregulation, ultimately driving ovarian aging and decline in egg production

Text mining of the figure suggests these Homo sapiens genes: CD36, FABP4, TNF
